MNXR112553: R09113

Reaction: isopimara-7,15-dienal = isopimara-7,15-dienol
Not balanced or not checked.
EC numbers: 1.14.13.-

The same reaction in each source database:
- KEGG R09113: Isopimaradienol <=> Isopimaradienal
- ModelSEED rxn15978 (R09113): Isopimaradienol = 2 H+ + Isopimaradienal
